Automatic matches of the figure's words to Homo sapiens gene names (unchecked): MYO1G, SLC7A7, AIF1, PTPN6, FPR1, CD4, S100A11, CSF3R, RAC2, CMTM7, PYCARD, APOC1, CASP1, SERPINA1, TYROBP, IFI30, CD33, SLC15A3, MYO1F, LAT2, DOCK2, GRN, GPX1, FCER1G, SYK, DOK1, MS4A4A, LYN, RBM47, LILRA2, ADORA3, TGFBR1, BLNK, MYB, CSTA, CLIC1, RUNX1, REL, PARVG, CMTM6, HLA-DMA, CD74, PTGS1, HLA-DMB, HLA-DRA, ADAM28, TLR2, TCIRG1, ARHGAP30, PTPRC, CTSS, MFNG, ABCC4, IL13RA1, TSPO, TNFRSF1B, IL10RB, IL10RA, IL18

Caption: A module that correlates with multiple LOAD clinical covariates and is enriched for immune functions and pathways related to microglia activity (PFC module shown). [Inner networks] The PFC module is enriched in genes which can be classified as members of the complement cascade, ‘Complement’, toll-like receptor signaling, ‘Toll-like’, chemokines/cytokines, ‘Chemokine’, and the major histocompatibility complex, ‘MHC’, or Fc receptor system, ‘Fc’. The direction and strength of interactions between these pathways are collected across all gene-gene causal relationships that span different pathways. The minimum line width corresponds to a single interaction (MHC to toll-like) and scales linearly to a maximum of 17 interactions (Fc to Complement). [Outer networks] Each color-coded group of genes consists of the core members of the different families and genes that are causally related to a given family. Core family members of each pathway are shaded darkly, while square nodes in any family denote literature-supported nodes (at least two PubMed abstracts implicating the gene or final protein complex in LOAD or a model of LOAD). Labeled nodes are either highly connected in the original network, literature-implicated LOAD genes or core members of one of the five immune families. Node size is proportional to connectivity in the module. See also .
Paper: Integrated systems approach identifies genetic nodes and networks in late-onset Alzheimer's disease. Bin Zhang, et al. Cell. ;153(3):707-720. PMC3677161, F5
Pathway figure: Integrated systems approach identifies genetic nodes and networks in late-onset Alzheimer's disease
